MNXR170009: reaction in the MetaNetX namespace

Reaction: reduced [NADPH--hemoprotein reductase] (MNXM1090405) + 17beta-hydroxy-5alpha-androstan-3-one (MNXM730284) + O2 (MNXM735438) = oxidized [NADPH--hemoprotein reductase] (MNXM1090406) + 17beta,18-dihydroxy-3-oxo-5alpha-androstanone (MNXM745138) + H2O (WATER)
Not balanced or not checked.

The same reaction in each source database:
- Rhea 53212: 17beta-hydroxy-5alpha-androstan-3-one + reduced [NADPH--hemoprotein reductase] + O2 = 17beta,18-dihydroxy-3-oxo-5alpha-androstanone + oxidized [NADPH--hemoprotein reductase] + H2O + H(+)
